# EHLTING_HORMONE_4H_DBM-FEEDING_UP

Organism: Arabidopsis thaliana
Source: PlantGSEA

Upwnregulated by 4hr hormone related genes affected by DBM feeding. (TableS2a PubmedID:18400103)

Genes (42):
AOS, AT5G03310, MP, AT2G30810, HVA22D, ARR3, OPR1, ILL6, RD20, AOC3, SAL1, SUR1, ACS8, ACS4, DFL1, LTP3, CPN60B, LOX4, AOC4, CYP83B1, OPR3, AT5G13360, IAA34, LOX2, KNAT2,
JAR1, ILR1, GH3.3, CKX6, NCED2, TAT3, ADC2, ERD10, IAA7, ILL3, OPR2, AT1G77330, OPCL1, AT4G12410, LOX3, GA2OX6, AOC1

Collection: Literature
